Mechanisms by which IL-1B may directly promote vascular dysfunction and their inhibition by the IL-1Ra recombinant analog anakinra
IL-1β Inhibition in Cardiovascular Complications Associated to Diabetes Mellitus. Concepción Peiró, et al. Front Pharmacol. 2017;8:363. PMC5468794, FIGURE 1

Mechanisms by which IL-1β may directly promote vascular dysfunction and their inhibition by the IL-1Ra recombinant analog anakinra. In vascular smooth muscle cells (VSMC), IL-1β synergizes with extracellular high glucose (HG) to exacerbate pro-inflammatory signaling. iNOS, inducible nitric oxide synthase; Glut1, glucose transporter 1; IL-1R, interleukin-1 receptor; NADPH ox., NADPH oxidase; PPP, pentose phosphate pathway; ROS, reactive oxygen species.
